AR Signaling in Physiology and Tumor Biology
Targeting Androgen Receptor Signaling to Enhance Cancer Immunotherapy. David A. Bader, et al. Trends Pharmacol Sci. 2025 Dec 03;NA(NA). PMC12708014, F1

A. Effects of androgens on target organs in normal physiology. B. Testosterone can be converted into a more potent androgen, dihydrotestosterone (DHT), by cytoplasmic 5α-reductase. Testosterone or DHT can bind AR, resulting in a conformational shift that releases it from heat shock proteins (HSPs) and enables receptor dimerization and nuclear translocation. AR binds chromatin to mediate transcriptional regulation of AR target genes in a tissue-specific manner in the genomic pathway. In the non-genomic pathway, monomeric liganded AR activates mTORC1 resulting in mRNA translation of transcripts encoding cell cycle regulators C. Effects of androgens on prostate cancer cells
